Caption: Activation of the LXR-α pathway in the macrophage. The LXR-α pathway shows the predicted effect of the detected seven molecules (APOC1, APOE, C9, CD36, IL1RAP, SR-A, and NR1H3 (LXR-α).
Paper: Antiatherogenic Effects of Quercetin in the THP-1 Macrophage Model In Vitro, With Insights Into Its Signaling Mechanisms Using In Silico Analysis. Etimad A. Huwait, et al. Front Pharmacol. 2021;12:698138. PMC8353397, F7
Pathway figure: Antiatherogenic Effects of Quercetin in the THP-1 Macrophage Model In Vitro, With Insights Into Its Signaling Mechanisms Using In Silico Analysis
